Caption: SHP2 regulates MSC differentiation, proliferation, and recruitment. SHP2 likely promotes MSC proliferation and/or osteogenic differentiation through PI3K-AKT signal pathway. In addition, SHP2 negatively regulates MSC chondrogenesis by enhancing IHH, BMP, and PKA signaling and eventually upregulates SOX9 and chondrogenesis-associated gene expression. Also, GOF SHP2 activates CCL3 signaling in MSCs and aberrantly recruits HSCs for MPN.
Paper: SHP2-Mediated Signal Networks in Stem Cell Homeostasis and Dysfunction. Chen Kan, et al. Stem Cells Int. 2018;2018:8351374. PMC6015663, F3
Pathway figure: SHP2 regulates mesenchymal stem cells
